MNXR205308: reaction in the MetaNetX namespace

Reaction: 7Alpha,24-Dihydroxycholest-4-En-3-One + H(+) + NADPH = NADP(+) + 7Alpha,24Alpha-Dihydroxy-5Beta-Cholestan-3-One
Mass and charge balanced.

The same reaction in each source database:
- VMH HMR_1741: h + Nicotinamide adenine dinucleotide phosphate - reduced + 7Alpha,24-Dihydroxycholest-4-En-3-One => Nicotinamide adenine dinucleotide phosphate + 7Alpha,24Alpha-Dihydroxy-5Beta-Cholestan-3-One
